Text mining of the figure suggests these Homo sapiens genes: HUS1, RAD1, ATRIP, ATR, TOPBP1

Caption: The Replication Stress Response in Mammals and Trypanosomatids. (A) Obstacles that can slow or halt DNA replication leading to replication stress. These include dNTP depletion, DNA lesions (such as thymidine dimers), DNA secondary structures, and DNA:RNA hybrids. In all of these circumstances, the replicative helicase uncouples from the DNA polymerases, causing the accumulation of ssDNA and triggering replication stress-response. (B) The mammalian (top panel) and trypanosomatid (bottom panel) models for the replication stress response. Top panel. In this model, ATR kinase is recruited to RPA-coated ssDNA through its binding partner ATRIP. As an independent event, the 9-1-1 clamp is loaded at the ssDNA–dsDNA junction. TopBP1 is also recruited to RPA–ssDNA at the ssDNA–dsDNA junctions, interacts with the C-terminal tail of Rad9, and stabilizes the ATR kinase localization at the site of stress. ATR phosphorylates downstream factors, including H2A(X) and Chk1, which mediates cell cycle arrest and controls origin firing. Bottom panel. Most of the data for this pathway were observed in Leishmania. These parasites express a functional 9-1-1 homolog; the Rad9 subunit is found in alternative complexes, and Hus1 also exists as a monomer, suggesting a functional flexibility and compartmentalization of the trypanosomatid 9-1-1 clamp. Homologs of key elements of this pathway have not yet been characterized, such as the ATR–ATRIP complex, TOPBP1, or Chk1 (dashed gray molecules). dNTP, deoxynucleotide; ssDNA, single-stranded DNA; ATR, ataxia telangiectasia Rad3-related; RPA, replication protein A; ATRIP, ATR-interacting protein; Rad9, radiation sensitive subtype 9; Rad1, radiation sensitive subtype 1; Hus1, checkpoint protein HUS1; 9-1-1, complex composed of Rad9, Rad1, and Hus1; dsDNA, double-stranded DNA; TopBP1, DNA topoisomerase 2-binding protein 1; H2AX, histone variant; Chk1, checkpoint kinase 1.
Paper: Nuclear DNA Replication in Trypanosomatids: There Are No Easy Methods for Solving Difficult Problems. Marcelo S. da Silva, et al. Trends Parasitol. 2017 Nov;33(11):858-874. PMC5662062, F4
Pathway figure: Replication Stress Response in Mammals and Trypanosomatids
